Dihydrotestosterone
Anguilla anguilla, Comparative Toxicogenomics Database, MeSH D013196

Dihydrotestosterone results in increased expression of mRNA:
- TH (PMID 16543374)
